One subsystem of Flahaut2013 - Genome-scale metabolic model of L.lactis (MG1363) (BioModels MODEL1310300000), a genome-scale metabolic model of Lactococcus lactis: 2 reactions and 2 genes.

reaction | equation | compartment | EC | gene rule | PMID
UDP N acetylmuramoyl L alanyl D glutamate lysine synthetase alpha glutamate | ATP + L_Lysine + UDP N acetylmuramoyl L alanyl D glutamate => ADP + 2 H + Phosphate + UDP N acetylmuramoyl L alanyl D glutamyl L lysine | cytoplasm | 6.3.2.7 | llmg_1465 or llmg_1989 | -
undecaprenyl diphosphatase | H2O + Undecaprenyl_diphosphate => H + Phosphate + Undecaprenyl_phosphate | cytoplasm | - | - | -

Genes: llmg_1465, llmg_1989

Subsystem: Cplx Carb